References for The Atx1 Copper Ion Chaparone or Transport Protein (Atx1) Family (TC 9.B.462)

Deng, S. and W.X. Wang. (2023). A surge of copper accumulation in cell division revealed its cyclical kinetics in synchronized green alga Chlamydomonas reinhardtii. Sci Total Environ 899: 165566.
Qin, X., P. Wang, H. Liang, and W. Si. (2024). Curcumin suppresses copper accumulation in non-small cell lung cancer by binding ATOX1. BMC Pharmacol Toxicol 25: 54.